Target: PRND
Organism: Homo sapiens
Identifier: Q9UKY0
Protein name: Prion-like protein doppel

Regulation collected from pathway and interaction resources:
- Signalling regulators without a cited paper, each acts on PRND: RPSA [Ramilowski2015]

Intercellular roles and location: adhesion, cell adhesion, cell surface, cell surface ligand, ecm, extracellular, intracellular, ligand, plasma membrane, secreted, transmembrane, transmembrane predicted